iSynCJ816: Tyrosine, Tryptophan, and Phenylalanine Metabolism
Organism: Synechocystis sp. PCC 6803
16 reactions and 18 genes.
The model file names no subsystems; reactions are grouped by the subsystem or pathway that their identifiers have in BiGG, VMH, KEGG or MetaCyc, so a group may be only a fragment of its pathway.

1. 3-deoxy-D-arabino-heptulosonate 7-phosphate synthetase (DDPA), EC 2.5.1.54
   D-Erythrose 4-phosphate + H2O + Phosphoenolpyruvate → 2-Dehydro-3-deoxy-D-arabino-heptonate 7-phosphate + Phosphate  (cytosol)
   Genes: aroF [SGL_RS03435]

2. 3-dehydroquinate synthase (DHQS), EC 4.2.3.4
   2-Dehydro-3-deoxy-D-arabino-heptonate 7-phosphate → 3-Dehydroquinate + Phosphate  (cytosol)
   Genes: SGL_RS09600

3. 3-dehydroquinate dehydratase, irreversible (DHQTi), EC 4.2.1.10
   3-Dehydroquinate → 3-Dehydroshikimate + H2O  (cytosol)
   Genes: aroQ [SGL_RS06095]

4. Shikimate dehydrogenase (SHK3Dr), EC 1.1.1.25, 1.1.1.282
   3-Dehydroshikimate + H+ + NADPH ⇌ NADP+ + Shikimate  (cytosol)
   Genes: SGL_RS17415

5. Shikimate kinase (SHKK), EC 2.7.1.71
   ATP C10H12N5O13P3 + Shikimate → ADP C10H12N5O10P2 + H+ + Shikimate 5-phosphate  (cytosol)
   Genes: SGL_RS03075

6. 3-phosphoshikimate 1-carboxyvinyltransferase (PSCVT), EC 2.5.1.19
   Phosphoenolpyruvate + Shikimate 5-phosphate ⇌ 5-O-(1-Carboxyvinyl)-3-phosphoshikimate + Phosphate  (cytosol)
   Genes: aroA [SGL_RS11755]

7. Chorismate synthase (CHORS), EC 4.2.3.5
   5-O-(1-Carboxyvinyl)-3-phosphoshikimate → Chorismate + Phosphate  (cytosol)
   Genes: SGL_RS06190

8. Anthranilate synthase (ANS), EC 4.1.3.27
   Chorismate + L-Glutamine → Anthranilate + L-Glutamate + H+ + Pyruvate  (cytosol)
   Genes: SGL_RS13880 and trpE [SGL_RS02440]

9. Anthranilate phosphoribosyltransferase (ANPRT), EC 2.4.2.18
   Anthranilate + 5-Phospho-alpha-D-ribose 1-diphosphate → Diphosphate + N-(5-Phospho-D-ribosyl)anthranilate  (cytosol)
   Genes: trpD [SGL_RS07485]

10. Phosphoribosylanthranilate isomerase (irreversible) (PRAIi), EC 5.3.1.24
   N-(5-Phospho-D-ribosyl)anthranilate → 1-(2-Carboxyphenylamino)-1-deoxy-D-ribulose 5-phosphate  (cytosol)
   Genes: SGL_RS12060

11. Indole-3-glycerol-phosphate synthase (IGPS), EC 4.1.1.48
   1-(2-Carboxyphenylamino)-1-deoxy-D-ribulose 5-phosphate + H+ → C'-(3-Indolyl)-glycerol 3-phosphate + CO2 + H2O  (cytosol)
   Genes: trpC [SGL_RS16890]

12. Phenylalanine transaminase (PHETA1), EC 2.6.1.57, 2.6.1.5, 2.6.1.9, 2.6.1.1
   2-Oxoglutarate + L-Phenylalanine ⇌ L-Glutamate + Phenylpyruvate  (cytosol)
   Genes: SGL_RS13785 or hisC [SGL_RS08515] or SGL_RS16530

13. Tyrosine transaminase (TYRTA), EC 2.6.1.57, 2.6.1.5, 2.6.1.9, 2.6.1.1
   2-Oxoglutarate + L-Tyrosine ⇌ 3-(4-Hydroxyphenyl)pyruvate + L-Glutamate  (cytosol)
   Genes: SGL_RS13785 or hisC [SGL_RS08515] or SGL_RS16530

14. Chorismate mutase (CHORM), EC 5.4.99.5
   Chorismate → Prephenate  (cytosol)
   Genes: aroH [SGL_RS15675]

15. Prephenate dehydratase (PPNDH), EC 4.2.1.91, 4.2.1.51
   H+ + Prephenate → CO2 + H2O + Phenylpyruvate  (cytosol)
   Genes: pheA [SGL_RS03135]

16. Prephenate dehydrogenase (PPND), EC 1.3.1.12
   NAD+ + Prephenate → 3-(4-Hydroxyphenyl)pyruvate + CO2 + NADH  (cytosol)
   Genes: SGL_RS09070